PDCD1: innate immunity interactions
Curated in InnateDB. Organism: Homo sapiens.

- CD274 interacts with PDCD1 (physical association). surface plasmon resonance, PMID 12893276; surface plasmon resonance, PMID 11015443; solid phase assay, PMID 18841514; x-ray crystallography, PMID 21422170
- PDCD1 interacts with Cd274 (physical association). solid phase assay, PMID 18841514
- PDCD1LG2 interacts with PDCD1 (physical association). surface plasmon resonance, PMID 12893276
- SOCS1 interacts with PDCD1 (physical association). anti bait coimmunoprecipitation, monocyte, peripheral blood, PMID 21263070; affinity chromatography technology, PMID 21263070